Operon: cysQ
Organism: Escherichia coli K-12 MG1655
Source: RegulonDB 14.5
Location: 4436755-4437495, forward strand
Promoter sequences: the transcription start is the capital letter

Genes in order:
1. cysQ (b4214): 3'(2'),5'-bisphosphate nucleotidase

Transcription units:
- cysQ; activated by ppGpp, Nac. Weak evidence.
